Candidate Homo sapiens genes, from OCR of the figure and alias matching: PIK3CA, PIK3CB, PIK3CD, PIK3CG, PIK3R3, PIK3R4, PIK3R5, PIK3R6, PIK3R1, PIK3R2, IARS1, IRS1, IRS2, IRS4, PDK1, PDPK1, CP, AKT1, PTK2B, SLC25A3, REG1A, PTPRU, ZFP36, SH3BP4, TNF, CSF2, PTGS2, VEGFA, VEGFB, VEGFC, VEGFD, PGF, GNAS, GNAL, SLC2A4, UGP2, CD36, FAT1

Caption: A model of actions of cinnamon polyphenols (CPs) in the insulin signal transduction pathway leading to beneficial effects in subjects with glucose intolerance or type 2 diabetes.53 IRS, insulin receptor substrate; PI3K, 1-phosphatidylinositol 3-kinase; PIP2, phosphatidylinositol 4,5-bisphosphate; PIP3, phosphatidylinositol 3,4,5-trisphosphate; PTP-1, protein-tyrosine phosphatase-1; PDK1, phosphatidylinositol-dependent protein kinase 1; FAT, fat; G-6-P, glucose 6-phosphate; PKB, protein kinase B; UDPG, uridine diphosphoglucose; GM-CSF, granulocyte–macrophage colony-stimulating factor; Cox2, cyclooxygenase-2; VEGF, vascular endothelial growth factor; –, negative effect; +, positive effect.52
Paper: Prospective Nutraceutical Effects of Cinnamon Derivatives Against Insulin Resistance in Type II Diabetes Mellitus—Evidence From the Literature. Saima Naz Mohsin, et al. Dose Response. 2023;21(3):15593258231200527. PMC10494518, F4
Pathway figure: Actions of cinnamon polyphenols (CPs) in the insulin signal transduction pathway leading to beneficial effects in subjects with glucose intolerance or type 2 diabetes
